# The Calnexin (Calnexin) Family (TC 8.A.165)

Transporter Classification Database family. Class 8: Accessory Factors Involved in Transport; subclass 8.A: Auxiliary transport proteins. 7 transport systems.

8.A.165.1.1  Calnexin (CANX) of 627 aas and 2 TMSs, one at the N-terminus, and one near the C-terminus. It is a calcium-binding protein that interacts with newly synthesized glycoproteins in the endoplasmic reticulum (ER). It may act in assisting protein assembly and/or in the retention within the ER of unassembled protein subunits. It seems to play a major role in the quality control apparatus of the ER by the retention of incorrectly folded proteins. It is associated with partial T-cell antigen receptor complexes that escape the ER of immature thymocytes, and may function as a signaling complex regulating thymocyte maturation. Additionally it may play a role in receptor-mediated endocytosis at the synapse. (See family description for more details). Calnexin aids in the folding of transport proteins (see TC#s 2.A.22.2.10 and 9.A.49.1.2 and 3) and in the proper insertion of ER membrane glycoproteins via the general secretory pathway (TC# 3.A.5) (Lee et al. 2020). The ER protein CANX (calnexin)-mediates autophagy and protects against alzheimer disease (AD) (Shen et al. 2025).
Example: CONX of Homo sapiens
Substrates: protein
Protein: CANX (P27824) - Calnexin - Homo sapiens (Human) - 1 TMS - Endoplasmic reticulum membrane / Single-pass type I membrane protein

8.A.165.1.2  Calreticulin (CRT) of 417 aas and one N-terminal TMS. Calreticulin is a sugar-binding protein chaparone (a lectin-like chaperone) that functions in peptide-loading to the major histocompatibility complex encoded class I (MHC-I) molecules (Margulies et al. 2020). The uterine sacroplasmic reticulum (SR) takes up and stores calcium [Ca], using the SERCA ATPase and the Ca-buffering proteins, calsequestrin and calreticulin. This stored Ca can be released via IP(3)-gated Ca channels (Noble et al. 2009), so calreticulin serves as an intermediate between the SERCA ATPase and Ca channels such as IP930-gated channels. The pre-apoptotic translocation of intracellular calreticulin (endo-CRT) to the plasma membrane surface (ecto-CRT) is critical for the recognition and engulfment of dying tumor cells by dendritic cells (Obeid et al. 2007).
Example: CRT of Homo sapiens
Protein: CALR (P27797) - Calreticulin - Homo sapiens (Human) - 1 TMS - Endoplasmic reticulum lumen

8.A.165.1.3  Calreticulin family protein of 437 aas and 4 TMSs, three N-terminal and one C-terminal. The similarity with other members of the family are in the central hydrophilc region of the protein.
Example: Calreticulin-like protein of Toxoplasma gondii
Protein: KFG65797 - KFG65797.1 calreticulin family protein - Toxoplasma gondii RUB - 3 TMS

8.A.165.1.4  Uncharacterized protein of 382 aas and at least two TMSs, N- and C-terminal.
Example: UP of Candida glabrata
Protein: XP_445424.1 - uncharacterized protein CAGL0D00242g [[Candida] glabrata] - [Candida] glabrata - 1 TMS

8.A.165.1.5  Uncharacterized protein of 382 aas and 0 TM
Example: UP of Prunus mume
Protein: XP_016650237.1 - PREDICTED: uncharacterized protein LOC103332966 isoform X2 - Prunus mume

8.A.165.1.6  Calreticulin family protein of 682 aas and 3 TMSs, 1 (or 2) N-terminal and 2 C-terminal.
Example: Calreticulin family protein of Cystoisospora suis
Protein: PHJ21680.1 - calreticulin family protein - Cystoisospora suis - 2 TMS

8.A.165.1.7  Sphingomyelin phosphodiesterase 2 of 563 aas and 3 TMSs, one N-terminal and two at residues 320 - 365.
Example: SPD2 of Trichonephila clavipes
Protein: GFT76315.1 - sphingomyelin phosphodiesterase 2 - Trichonephila clavipes - 2 TMS